CUL9
Type: protein
Organism: Homo sapiens
Identifier: Q8IWT3
Protein name: Cullin-9

Targets:
CUL9 down-regulates the quantity of BIRC5 by ubiquitination. PMID 24793696
CUL9 destabilizes FERMT1 by ubiquitination. PMID 35469017
CUL9 destabilizes FERMT2 by ubiquitination. PMID 35469017